iML1515: tRNA Charging
Organism: Escherichia coli str. K-12 substr. MG1655
1 reaction and 1 gene.

reaction | equation | compartment | EC | gene rule | PMID
GLUTRS: Glutamyl-tRNA synthetase | ATP + L-Glutamate + TRNA (Glu) → AMP + L-Glutamyl-tRNA(Glu) + Diphosphate | cytosol | 6.1.1.17, 6.1.1.24 | gltX | -